Pregnanolone
Mus musculus, Comparative Toxicogenomics Database, MeSH D011280

Pregnanolone metabolite results in increased activity of protein:
- Nr1h4 (PMID 22961653)

Pregnanolone results in decreased expression of protein:
- Prkca (PMID 16581232)

Interactions in context:
- GABRA6 protein results in increased susceptibility to Pregnanolone (PMID 9281599)
- Pregnanolone results in decreased phosphorylation of and results in decreased activity of MAPK1 protein (PMID 16581232)
- Pregnanolone metabolite inhibits the reaction [Chenodeoxycholic Acid results in increased activity of NR1H4 protein] (PMID 22961653)
- Pregnanolone analog inhibits the reaction [Corticosterone results in increased activity of NR3C1 protein] (PMID 16581232)
- Pregnanolone inhibits the reaction [Corticosterone results in increased activity of NR3C1 protein] (PMID 16581232)

Effects on cell and tissue processes:
- [[Benzo(a)pyrene co-treated with 4-(N-methyl-N-nitrosamino)-1-(3-pyridyl)-1-butanone] affects metabolic process] which affects the abundance of Pregnanolone, in Feces (PMID 33939976)
- Pregnanolone inhibits the reaction [tetramethylenedisulfotetramine affects regulation of neuronal action potential], in Hippocampus, Neurons, Neuroglia, Cells, Cultured (PMID 33483729)
